7-cyano-7-deazaguanine biosynthesis in Prochlorococcus marinus (strain MIT 9215)

Class: Purine metabolism

Member: 7-cyano-7-deazaguanine synthase, gene queC (P9215_19641), UniProt A8G7J6, EC 6.3.4.20
  7-carboxy-7-carbaguanine + NH4(+) + 2 ATP => 7-cyano-7-carbaguanine + 2 AMP + 2 diphosphate + 2 H(+) [RHEA:27982]
  7-carboxy-7-carbaguanine + ATP + H(+) => 7-carboxyadenylyl-7-carbaguanine + diphosphate [RHEA:85175]
  7-carboxyadenylyl-7-carbaguanine + NH4(+) => 7-amido-7-carbaguanine + AMP + 2 H(+) [RHEA:85179]
  7-amido-7-carbaguanine + ATP => 7-iminomethyladenylyl-7-carbaguanine + diphosphate [RHEA:85183]
  7-iminomethyladenylyl-7-carbaguanine => 7-cyano-7-carbaguanine + AMP + H(+) [RHEA:85187]
  Cofactors: Zn(2+)
  Evidence for the pathway: by sequence model
